Reaction: sucrose:sucrose 1'-beta-D-fructosyltransferase
KEGG reaction R00015
Also called: sucrose:sucrose 1F-beta-D-fructosyltransferase

## Equation
2 Sucrose <=> D-Glucose + 1F-beta-D-Fructosylsucrose

## Compounds
  D-Glucose (C00031, C6H12O6)
  Sucrose (C00089, C12H22O11)
  1F-beta-D-Fructosylsucrose (C03661, C18H32O16)

## Substrate-product pairs
  D-Glucose / Sucrose (RC00077)
  Sucrose / 1F-beta-D-Fructosylsucrose (RC00247)

## Enzymes
  sucrose:sucrose fructosyltransferase (EC 2.4.1.99)

## Comment
  Same as: R06135

## Cross-references
  RHEA: 23315
